NifA-1 regulon
Desulfohalobium retbaense DSM 5692, RegPrecise 3

Biological process: Nitrogen assimilation
Regulator family: Fis
Regulator locus tag: Dret_0831
Regulog: NifA-1 - Desulfovibrionales
Regulator type: Transcription factor
Size: 7 genes in 4 operons
Method: comparative genomics reconstruction; positions are relative to the first gene's start codon

Regulated operons:
- amtB-glnB-glnD. Sites: GTAACAAATTTGTCCA at -173 (score 3.9); ATGCCATTTTTGACAA at -132 (score 4.2). Genes: amtB (Dret_2267): Ammonium transporter; glnB (Dret_2268): Nitrogen regulatory protein P-II; glnD (Dret_2269): UTP-GlnB uridylyltransferase, GlnD.
- glnA. Sites: TTTTCGTTTTTGTCAA at -182 (score 4.5); TTGTCAATATTGGATC at -173 (score 3.9); TTGACAAAAATGAAAA at -141 (score 5). Genes: glnA (Dret_2389): Glutamine synthetase type I (EC 6.3.1.2).
- amtB2-glnB2. Sites: GTTTCAGAAATGGAAG at -393 (score 3.9); ATTCCATTTTTGTAAC at -270 (score 4.5); TTTTCAATTTTGTCAA at -151 (score 5). Genes: amtB2 (Dret_0113): Ammonium transporter; glnB2 (Dret_0112): Nitrogen regulatory protein P-II.
- DVU0671. Site: TTTACATTTTCGTAAC at -87 (score 4.6). Genes: DVU0671 (Dret_0402): Ferredoxin-dependent glutamate synthase.
